Automatic matches of the figure's words to Homo sapiens gene names (unchecked): TLR4, SRC, MPO
Automatic matches of the figure's words to Mus musculus gene names (unchecked): Src, Padis4, pad, Mpo

Caption: Mechanisms of NETs formation. Classically, NETs production is initiated via reactive oxygen species (ROS)-dependent activation of neutrophils. The inducting substance binds to protein C kinase receptor (PKC) localized on the neutrophil’s cell membrane. Activation of PKC initiates MAPK pathway which results in NADPH-oxidase (NOX) activation and ROS production. ROS influx to azurophilic granules causes the detachment of neutrophil elastase (NE) from myeloperoxidase (MPO), with subsequent NE and MPO release and migration to the neutrophil’s nucleus. NE triggers histone degradation and chromatin decondensation, further enhanced by MPO. Peptidylarginine deiminase 4 (PAD 4)-mediated histone citrullination subsequently leads to chromatin decondensation. Finally, nucleus swelling and the release of NETs (complexes of nucleic fibers and citrullinated histones, coated, among others, with NE, MPO, and CG, are observed. Generation of ROS-independent NETs via Toll-like receptor 4 (TLR4) has also been demonstrated in calcium-mediated and platelet-stimulated NETosis. Legend: Ca—calcium, CG—cathepsin, CD18—ß2-integrin, GPIb—glycoprotein Ib, LPS—lipopolysaccharide, MPO—myeloperoxidase, NE—neutrophil elastase, NET—neutrophil extracellular trap, NOX—NADPH oxidase, PAD 4—peptidylarginine deiminase type 4, PKC—protein kinase C, PLT—platelet, Raf-MEK-ERK—MAP kinase pathway, ROS—reactive oxygen species, TLR4—Toll-like receptor 4, 1—chromatin decondensation, 2—histone citrullination.
Paper: Neutrophil Extracellular Traps (NETs) in Severe SARS-CoV-2 Lung Disease. Monika Szturmowicz, et al. Int J Mol Sci. 2021 Aug;22(16):8854. PMC8396177, F1
Pathway figure: Neutrophil Extracellular Traps (NETs) in Severe SARS-CoV-2 Lung Disease
